Diisopentadecanoylphosphatidylserine (cpd15692) in ModelSEED biochemistry

formula C36H68NO10P, charge -2, mass 705.0

Formed in:
- L-Serine + CDP-1,2-diisopentadecanoylglycerol <=> CMP + 2 H+ + Diisopentadecanoylphosphatidylserine (rxn10229, EC 2.7.8.8)
Consumed in:
- 2 H+ + Diisopentadecanoylphosphatidylserine <=> CO2 + Diisopentadecanoylphosphatidylethanolamine (rxn10235, EC 4.1.1.65)